# N-[(7,8-Dihydropterin-6-yl)methyl]-4-(beta-D-ribofuranosyl)aniline 5'-phosphate
KEGG compound C20562

Properties
* Formula: C18H23N6O8P
* Exact mass: 482.1315
* Mol weight: 482.38

Reactions
* 6-Hydroxymethyl-7,8-dihydropterin diphosphate + 4-(beta-D-Ribofuranosyl)aniline 5'-phosphate <=> N-[(7,8-Dihydropterin-6-yl)methyl]-4-(beta-D-ribofuranosyl)aniline 5'-phosphate + Diphosphate (R10339, EC 2.5.1.105)

Pathways
* Folate biosynthesis (map00790)
* Biosynthesis of cofactors (map01240)

Cross-references
* PubChem: 172232299
